SynGO synapse annotation of Epb41l3
GO-CAM causal activity model. Organism: Rattus norvegicus.
Rationale: Figure 7: Protein 4.1B (EPB41L3) enhances synaptic localization of NMDARs in cultured hippocampal neurons. surface-expressed NMDARs were labeled with GFP-tagged NR2B. shRNA knockdown of protein 4.1B (EPB41L3) reduced surface NR2B and overexpression of 4.1B resulted in enhanced localization of GFP-NR2B at synapses. This effect was specific to the FERM domain of 4.1B. Authors suggest that "protein 4.1B plays an important role in the delivery of NMDAR subunits to synapses in hippocampal neurons, and that the FERM domain through which it may interact with SynCAM1 is necessary for this function.". Experimental description: M&M: "Medium density hippocampal cultures were prepared from embryonic day 19 Sprague Dawley rat pups as described (Brewer et al., 1993), with minimal modifications" uniprot accession for rat species selected for this annotation was closest to the reviewed mouse uniprot accession Q9WV92. antibody / targeting: "To generate shRNA to mouse 4.1B, the following sequence of 4.1B was subcloned into the pSuper vector (Brummelkamp et al., 2002): 5'- CGTGACCGGCTTCGAATAA -3." Nucleotide BLAST top-hits are all from gene EPB41L3, e.g. NM_001395724.
Gene products: Epb41l3

Annotated activities:
1. activity of Epb41l3 [PMID 19796685]
   part of: regulation of neurotransmitter receptor localization to postsynaptic specialization membrane (occurs in glutamatergic synapse (part of hippocampal formation)) [PMID 19796685]